iIT341: Tyrosine Biosynthesis
Organism: Helicobacter pylori 26695
1 reaction and 1 gene.

1. Tyrosine transaminase, EC 2.6.1.57, 2.6.1.5, 2.6.1.9, 2.6.1.1
   2-Oxoglutarate + L-Tyrosine ⇌ 3-(4-Hydroxyphenyl)pyruvate + L-Glutamate  (cytosol)
   Genes: HP0672